References for The Pore-forming Corona Viral Orf8a (Sars8a) Family (TC 1.C.99)
============================================================

Al-Saigh, N.N., A.A. Harb, and S. Abdalla. (2024). Receptors Involved in COVID-19-Related Anosmia: An Update on the Pathophysiology and the Mechanistic Aspects. Int J Mol Sci 25:.
Barrantes, F.J. (2021). Structural biology of coronavirus ion channels. Acta Crystallogr D Struct Biol 77: 391-402.
Chen, C.C., J. Krüger, I. Sramala, H.J. Hsu, P. Henklein, Y.M. Chen, and W.B. Fischer. (2011). ORF8a of SARS-CoV forms an ion channel: experiments and molecular dynamics simulations. Biochim. Biophys. Acta. 1808: 572-579.
Fischer, W.B. and H.J. Hsu. (2011). Viral channel forming proteins - modeling the target. Biochim. Biophys. Acta. 1808: 561-571.
Fischer, W.B., Y.T. Wang, C. Schindler, and C.P. Chen. (2012). Mechanism of function of viral channel proteins and implications for drug development. Int Rev Cell Mol Biol 294: 259-321.
Harrison, N.L., G.W. Abbott, M. Gentzsch, A. Aleksandrov, A. Moroni, G. Thiel, S. Grant, C.G. Nichols, H.A. Lester, A. Hartel, K. Shepard, D.C. Garcia, and M. Yazawa. (2022). How many SARS-CoV-2 "viroporins" are really ion channels? Commun Biol 5: 859.
Hsu, H.J., M.H. Lin, C. Schindler, and W.B. Fischer. (2015). Structure based computational assessment of channel properties of assembled ORF-8a from SARS-CoV. Proteins 83: 300-308.
Mann, M.M., M.K. Hsieh, J.D. Tang, W.S. Hart, M.J. Lazzara, J.B. Klauda, and B.W. Berger. (2023). Understanding how transmembrane domains regulate interactions between human BST-2 and the SARS-CoV-2 accessory protein ORF7a. Biochim. Biophys. Acta. Biomembr 1865: 184174. [Epub: Ahead of Print]
Martin, S., G. Jégou, A. Nicolas, M. Le Gallo, &.#.2.0.1.;. Chevet, F. Godey, and T. Avril. (2022). A cell-based system combined with flow cytometry to evaluate antibody responses against SARS-CoV-2 transmembrane proteins in patients with COVID-19. STAR Protoc 3: 101229.
Scott, C. and S. Griffin. (2015). Viroporins: structure, function and potential as antiviral targets. J Gen Virol 96: 2000-2027.